# Erythronate-4-phosphate dehydrogenase (pdxB, PA1375)

Organism: Pseudomonas aeruginosa PAO1
Location: Cytoplasm (Potential)
General function: Involved in oxidoreductase activity, acting on the CH-OH group of donors, NAD or NADP as acceptor
Specific function: Catalyzes the oxidation of erythronate-4-phosphate to 3- hydroxy-2-oxo-4-phosphonooxybutanoate

## Metabolites
2-Oxo-3-hydroxy-4-phosphobutanoic acid; 4-Phospho-D-erythronate; Hydrogen ion; NAD; NADH

## Gene Ontology
Component: cell part; cytoplasm; intracellular part
Function: 4-phosphoerythronate dehydrogenase activity; binding; catalytic activity; cofactor binding; NAD or NADH binding; nucleotide binding; oxidoreductase activity; oxidoreductase activity, acting on CH-OH group of donors; oxidoreductase activity, acting on the CH-OH group of donors, NAD or NADP as acceptor
Process: metabolic process; pyridoxine biosynthetic process; pyridoxine metabolic process; small molecule metabolic process; vitamin B6 metabolic process; vitamin metabolic process; water-soluble vitamin metabolic process